Protein complexes predicted from mass spectrometry experiments, hu.MAP 3.0, confidence level 6 of 6 (1 is the highest)
Organism: Homo sapiens

Complex 13442.1: HOXC8, FAM110D, ACBD6
Complex 13443.1: SFPQ, NONO, ESCO2, FAM133B, PROSER1, ZNF677, PSPC1, IFI27L1, ORC6
Complex 13444.1: OR5F1, UBE2D2
Complex 13445.1: TMSB4Y, LRSAM1, LRRC46, SLC35A4, KCNH7
Complex 13446.1: CDK18, TTC29
Complex 13447.1: SYNM, GAS7, NCKIPSD
Complex 13448.1: CASP3, SLC35A1
Complex 13449.1: SLC24A5, ABCB10
Complex 13450.1: MRPL39, STARD9
Complex 13451.1: HSD17B2, MBNL2
Complex 13452.1: MATN4, MATN1, ARG2
Complex 13453.1: NME6, PIGY, Q66K41
Complex 13454.1: SYNGR3, METTL16, A4GALT, SLC39A9
Complex 13455.1: NKAIN1, PLPPR3, LPAR3
Complex 13456.1: CYTH3, CYTIP, SNAPC5, CYTH1, IPCEF1, PROX1, CNKSR1, CCDC120, CYTH2, FRMD4A, CYTH4, FRMD4B
Complex 13457.1: COL4A6, SLC38A12, CHODL
Complex 13458.1: TGFA, DHDDS, SPPL2A
Complex 13459.1: ARHGAP25, TBL3, CHMP4C
Complex 13460.1: IMPDH2, SLC25A44
Complex 13462.1: PIAS1, C9, SBSN
Complex 13463.1: PCBP1, PCBP2, SETMAR, SRARP
Complex 13464.1: YIF1B, ELOVL5
Complex 13465.1: GBP2, GBP7
Complex 13466.1: MB, CCDC172, RGS2, CCDC122, MIPOL1, LRRC39, NINL
Complex 13467.1: GAP43, TMEM185A, TMEM185B, TBC1D24
Complex 13468.1: NUDT19, BCKDK, PRORP, GATC, NDUFS7, TRMU, GATB, CLPX, GLS, BPNT1, OTC, PCCA, PCCB, NR2F6, HSPD1, ALAS1, MMUT, FDXR, CPT2, IVD, ALDH4A1, CPS1, HMGCL, LONP1, ACAA2, CRAT, TSFM, MTIF2, HARS2, PPOX, POLG, ALDH18A1, FPGS, CYP24A1, CRYZ, TRAP1, LARS2, CLPP, PCK2, ACSF3, PREPL, AARS2, VARS2, ATPAF1, NDUFAF5, ACSM5, TATDN1, DARS2, DHRS4L2, MTHFD1L, NDUFAF7, ATP5MGL, ETFBKMT, D2HGDH, CBR4, ATPAF2, PDPR, CHDH, GRPEL2, FAM81A, PNPT1, SSC4D, HSD17B8, GFM2, TRIM43, ACSF2, FOXRED1, MARS2, NARS2, GFM1, MCCC1, RASL10B, CDK5RAP1, ELAC2, NAA38, NIPSNAP3B, MYL10, TRMT61B, LDHAL6B, QRSL1, PPA2, MTG2, NT5DC2, RSAD1, MCCC2, SDR39U1, IARS2, SIRT3, ACSS1, C20orf96, TMLHE, PDP1, NIPSNAP3A, AMACR, MRM2, SARDH, COQ6, COQ4, PUS1
Complex 13469.1: GLI3, CELA1
Complex 13470.1: GAS2L3, MYO19
Complex 13471.1: TBX3, UBL4A, IP6K3, CNPPD1
Complex 13472.1: A8MT79, AUNIP, BCS1L
Complex 13473.1: ALDH1A3, NIPA1, SLC60A1, CYSTM1
Complex 13474.1: XKRX, VPS13C, VPS13A
Complex 13475.1: IFI30, DAPK1, TJP1, PLB1, UBE3B, LGALS14, Q8WTQ1, DEPDC1B, CARD14
Complex 13476.1: HMX2, ADH4, SPRYD4
Complex 13477.1: MUC15, FCRL4, FCRL5, TREX1
Complex 13478.1: TSHB, SP3
Complex 13479.1: MAPK3, MAPK1, DHPS, RPS6KA3, RPS6KA2, RPS6KA1, PHKG1, ARHGAP15, IRGC, RFFL, ZDHHC11
Complex 13480.1: SLC5A8, ELOVL4
Complex 13481.1: UPK2, LY75, EPCAM, IL10RB
Complex 13482.1: EPOP, TERT, HAT1, TNRC18, PHF1, SIN3B, SAP30, EED, IL1A, SMARCA1, ARID4A, KDM5A, FOXK1, FOXK2, MXD1, RBBP4, BPTF, SHPRH, SUZ12, EZH2, RBBP7, SKIDA1, ARID4B, BRMS1L, PHF19, PWWP2B, AEBP2, ZNF704, EMSY, TGIF2LX, CCDC71, CHD5, GATAD1, EZH1, JARID2, LCOR, PHF12, SIN3A, TGIF2, SAP130, ING2, SUDS3, SAP30L, BRMS1, SINHCAF, BAHCC1, RERE, DKK2, ING1, MTF2
